Target: RAB3B
Organism: Homo sapiens
Identifier: P20337
Protein name: Ras-related protein Rab-3B

Regulation collected from pathway and interaction resources:
- ACVR1 (Activin receptor type-1) acts on RAB3B [HPRD, PhosphoPoint; PMID 15761153]
- TGFBR1 (TGF-beta receptor type-1) acts on RAB3B [HPRD, PhosphoPoint; PMID 15761153]
- AR (Androgen receptor) induces transcription of RAB3B [ExTRI, HTRIdb; PMID 22083957, 20610535]
- TRIM28 (Transcription intermediary factor 1-beta) regulates transcription of RAB3B [PAZAR; PMID 17542650]
- hsa-miR-200b-3p targets the mRNA of RAB3B [miRTarBase; PMID 24447584, 24477653]
- Binding partners, no direction known: CALM1 [HPRD, SPIKE; PMID 11741295, 16189514]; CALM2 [HPRD, SPIKE; PMID 11741295, 16189514]; CALM3 [HPRD, SPIKE; PMID 11741295, 16189514]; RABIF [HINT, HuRI, IntAct; PMID 33961781, 32296183]

Intercellular roles and location: intracellular, plasma membrane